MNXR185722: reaction in the MetaNetX namespace

Reaction: PltL-Cl-pyrrole-2-carboxylate + FAD + 2 H2O = PltL-pyrrole-2-carboxylate + FADH2 + 3 H(+) + O2 + chloride
Mass and charge balanced.
Compounds:
- PltL-Cl-pyrrole-2-carboxylate (MNXM1101021; seedM:cpd36447), C19H28ClN4O9PS*2, charge 0, SMILES [*][NH2+][C@@H](COP(=O)([O-])OCC(C)(C)[C@@H](O)C(=O)NCCC(=O)NCCSC(=O)C1=CC=C(Cl)N1)C([*])=O
- FAD (MNXM1364149; chebi:57692), C27H33N9O15P2, charge 0, SMILES CC1=CC2=C(C=C1C)N(C[C@H](O)[C@H](O)[C@H](O)COP(=O)(O)OP(=O)(O)OC[C@H]1O[C@@H](N3C=NC4=C3N=CN=C4N)[C@H](O)[C@@H]1O)C1=NC(=O)NC(=O)C1=N2
- H2O (WATER; mnx:WATER), H2O, charge 0, SMILES [H]O[H]
- PltL-pyrrole-2-carboxylate (MNXM1101072; seedM:cpd36745), C19H29N4O9PS*2, charge 0, SMILES [*][NH2+][C@@H](COP(=O)([O-])OCC(C)(C)[C@@H](O)C(=O)NCCC(=O)NCCSC(=O)C1=CC=CN1)C([*])=O
- FADH2 (MNXM1105762; chebi:58307), C27H33N9O15P2, charge -2, SMILES CC1=CC2=C(C=C1C)N(C[C@H](O)[C@H](O)[C@H](O)COP(=O)([O-])OP(=O)([O-])OC[C@H]1O[C@@H](N3C=NC4=C3N=CN=C4N)[C@H](O)[C@@H]1O)C1=C(N2)C(=O)NC(=O)N1
- H(+) (MNXM1; mnx:PROTON), H, charge 1, SMILES [H+]
- O2 (MNXM735438; chebi:15379), O2, charge 0, SMILES O=O
- chloride (MNXM735978; chebi:17996), Cl, charge -1, SMILES [Cl-]

The same reaction in each source database:
- ModelSEED rxn44434: O2 + H+ + Cl- + FADH2 + PltL-pyrrole-2-carboxylate = 2 H2O + FAD + PltL-Cl-pyrrole-2-carboxylate
